Vrk1: innate immunity interactions
Curated in InnateDB. Organism: Mus musculus.

Stat4 interacts with Vrk1 (transcriptional regulation; Vrk1 dna). chromatin immunoprecipitation array, CD4-positive helper T cell, PMID 19710469